MIR548G (Homo sapiens): relations recorded in Comparative Toxicogenomics Database

MIR548G is affected by chromium(6+) [PMID 35101437].